Pathway figure: Redox metals homeostasis in multiple sclerosis and amyotrophic lateral sclerosis: a review
Paper: Redox metals homeostasis in multiple sclerosis and amyotrophic lateral sclerosis: a review. Sahar Sheykhansari, et al. Cell Death Dis. 2018 Mar;9(3):348. PMC5832817, Fig. 5
Candidate Homo sapiens genes, from OCR of the figure and alias matching: STAT5B, CGA, STAT5A, STAT3, JAK2, STAT4, FSHB, PTPN11, MST1R, STAT1, STAT2, STAT6, LHB

Caption: Extracellular cadmium has an estrogen-like effect, disturbing hormonal balance via the hypothalamic-pituitary-gonadal pathway. Intracellular cadmium disturbs neurogenesis and leads to neuronal apoptosis and ROS by impairing mitochondria signaling and inhibition of Jak/Stat signaling. The cadmium accumulation in the brain alters gene expression and causes epigenetic effects through DNA binding. Moreover, it leads to oxidative stress via inhibition of antioxidant enzymes, depletion of antioxidants, dislocation of redox active metals, and suppression of the mitochondrial electron transport chain,. The replacement of iron and copper by cadmium, and thereby the increase of free iron and copper content, generate hydroxyl radicals and promote oxidative stress via Fenton’s reaction,,,. Additionally, the activity of different antioxidant enzymes, including Cu/Zn SOD1, glutathione peroxidase, glutathione reductase, and catalase is altered by cadmium intoxication. Cadmium-induced selenium deficiency causes depletion of glutathione peroxidase. Also, cellular antioxidant GSH is disrupted by cadmium and results in the elevation of ROS. The excess of intracellular ROS inhibits the neural janus kinase (Jak) and tyrosine kinase, and leads to disruption of neural mitochondria
